Pathway figure: Glutathione synthesis primes monocytes metabolic and epigenetic pathway for Beta-glucan-trained immunity
Paper: Glutathione synthesis primes monocytes metabolic and epigenetic pathway for β-glucan-trained immunity. Haibo Su, et al. Redox Biol. 2021 Dec;48:102206. PMC8669111, AF1
Automatic matches of the figure's words to Homo sapiens gene names (unchecked): GLS, DECR1, GCLC, EZH2, MTOR, AKT1, AKT2, AKT3, TNF, HK2, KCNA5, KIF2A, KLK2, HOOK2, GLS2, IL6, CIT, DHDDS

Caption: Figure
